EC 2.7.7.31, DNA nucleotidylexotransferase (SABIO-RK enzyme)
Other names: nucleoside-triphosphate:DNA deoxynucleotidylexotransferase; terminal deoxyribonucleotidyltransferase; terminal addition enzyme; addase; deoxynucleotidyl terminal transferase; deoxyribonucleic acid nucleotidyltransferase; deoxyribonucleic nucleotidyltransferase; terminal deoxynucleotide transferase; TdT
Class: Transferases > Transferring phosphorous-containing groups > Nucleotidyltransferases

Reactions measured:
- dGTP + DNA <-> Diphosphate + DNA
- dATP + DNA <-> Diphosphate + DNA
- Deoxynucleoside triphosphate + DNA <-> Diphosphate + DNA